Pathway figure: Osteoclast differentiation signaling pathway ranked twenty-first in Kyoto Encyclopedia of Genes and Genomes (KEGG) enrichment terms
Paper: In Silico Network Analysis of Ingredients of Cornus officinalis in Osteoporosis. Feiqi Huang, et al. Med Sci Monit. 2021;27:e929219-1-e929219-15. PMC8023278, F11
Possible Homo sapiens genes, matched automatically to the figure's text: GRB2, SRC, CYLD, TGFA, TAB2, TAB1, FHL2, TEK, BTK, OSCAR, FRY, CTSK, SYK, SIRPB1, TREM2, 100187907, MITF, SOCS2, SOCS1, IRF9

Caption: The osteoclast differentiation signaling pathway ranked twenty-first in Kyoto Encyclopedia of Genes and Genomes (KEGG) enrichment terms.
